MNXR204945: reaction in the MetaNetX namespace

Reaction: compound 0286062 = H(+) + pyruvate + 2-hydroxy-3-oxopropanoate
Mass and charge balanced.
Compounds:
- compound 0286062 (MNXM1362767; envipathM:650babc9-9d68-4b73-9332-11972ca26f7b/compound/ff91786c-13ce-4cf3-83d2-5444f07b4de2), C6H7O7, charge -1, SMILES O=C([O-])C(=O)CC(O)C(O)C(=O)O
- H(+) (MNXM1; mnx:PROTON), H, charge 1, SMILES [H+]
- pyruvate (MNXM23; chebi:15361), C3H3O3, charge -1, SMILES CC(=O)C(=O)[O-]
- 2-hydroxy-3-oxopropanoate (MNXM475; chebi:57978), C3H3O4, charge -1, SMILES O=CC(O)C(=O)[O-]

The same reaction in each source database:
- VMH GLCRAL: 5-Dehydro-4-deoxy-D-glucarate => Pyruvate + 2-Hydroxy-3-oxopropanoate
